EC 3.4.21.B48: kumamolysin (BRENDA) (part 1 of 2)
Reaction: specifically hydrolyzes Leu15-Tyr16 peptide bond in oxidized insulin B chain, additional cleavage at Phe25-Tyr26 at a considerably lower rate. Good cleavage of the Phe-I-(p-nitrophenylalanine) bond in synthetic peptides. The enzyme preferentially hydrolyzes peptides having an Ala or Pro residue at P2 position and prefers such charged amino acid residues as Glu or Arg at the P2' position. No cleavage: Asp-Pro-Ala-Lys-Phe-(p-nitrophenylalanine)-Arg-Leu
Synonyms: J-4 serine-carboxyl proteinase, KSCP, kumamolisin, kumamolisin serine-carboxyl proteinase, kumamolisin-ac, kumamolisin-AS, kumamolisin-like proteae, kumamolysin, More, SCPA

Protein in Bacillus novosp.: MN-32 [Oda 2000, Oyama 2002, Murao 1993, Comellas-Bigler 2004]; studied in [Fujimoto 2006, Oda 2004]
Substrates and products in Bacillus novosp.: Ala-Pro-Ala-Lys-Phe-(p-nitrophenylalanine)-Arg-Leu + H2O -> Ala-Pro-Ala-Lys-Phe + (p-nitrophenylalanine)-Arg-Leu [Oda 2000]; Arg-Pro-Ala-Lys-Phe-(p-nitrophenylalanine)-Arg-Leu + H2O -> Arg-Pro-Ala-Lys-Phe + (p-nitrophenylalanine)-Arg-Leu [Oda 2000]; Leu-Pro-Ala-Lys-Phe-(p-nitrophenylalanine)-Arg-Leu + H2O -> Leu-Pro-Ala-Lys-Phe + (p-nitrophenylalanine)-Arg-Leu [Oda 2000]; Lys-Ala-Ala-Lys-Phe-(p-nitrophenylalanine)-Arg-Leu + H2O -> Lys-Ala-Ala-Lys-Phe + (p-nitrophenylalanine)-Arg-Leu [Oda 2000]; Lys-Arg-Ala-Lys-Phe-(p-nitrophenylalanine)-Arg-Leu + H2O -> Lys-Arg-Ala-Lys-Phe + (p-nitrophenylalanine)-Arg-Leu [Oda 2000]; Lys-Asp-Ala-Lys-Phe-(p-nitrophenylalanine)-Arg-Leu + H2O -> Lys-Asp-Ala-Lys-Phe + (p-nitrophenylalanine)-Arg-Leu [Oda 2000]; Lys-Leu-Ala-Lys-Phe-(p-nitrophenylalanine)-Arg-Leu + H2O -> Lys-Leu-Ala-Lys-Phe + (p-nitrophenylalanine)-Arg-Leu [Oda 2000]; Lys-Pro-Ala-Ala-Phe-(p-nitrophenylalanine)-Arg-Leu + H2O -> Lys-Pro-Ala-Ala-Phe + (p-nitrophenylalanine)-Arg-Leu [Oda 2000]; Lys-Pro-Ala-Arg-Phe-(p-nitrophenylalanine)-Arg-Leu + H2O -> Lys-Pro-Ala-Arg-Phe + (p-nitrophenylalanine)-Arg-Leu [Oda 2000]; Lys-Pro-Ala-Asp-Phe-(p-nitrophenylalanine)-Arg-Leu + H2O -> Lys-Pro-Ala-Asp-Phe + (p-nitrophenylalanine)-Arg-Leu [Oda 2000]; Lys-Pro-Ala-Glu-Phe-(p-nitrophenylalanine)-Arg-Leu + H2O -> Lys-Pro-Ala-Glu-Phe + (p-nitrophenylalanine)-Arg-Leu [Oda 2000]; Lys-Pro-Ala-Lys-Phe-(p-nitrophenylalanine)-Arg-Ala + H2O -> Lys-Pro-Ala-Lys-Phe + (p-nitrophenylalanine)-Arg-Ala [Oda 2000]; Lys-Pro-Ala-Lys-Phe-(p-nitrophenylalanine)-Arg-Arg + H2O -> Lys-Pro-Ala-Lys-Phe + (p-nitrophenylalanine)-Arg-Arg [Oda 2000]; Lys-Pro-Ala-Lys-Phe-(p-nitrophenylalanine)-Arg-Asp + H2O -> Lys-Pro-Ala-Lys-Phe + (p-nitrophenylalanine)-Arg-Asp [Oda 2000]; Lys-Pro-Ala-Lys-Phe-(p-nitrophenylalanine)-Arg-Leu + H2O -> Lys-Pro-Ala-Lys-Phe + (p-nitrophenylalanine)-Arg-Leu [Oda 2000]; Lys-Pro-Ala-Lys-Phe-(p-nitrophenylalanine)-Arg-Ser + H2O -> Lys-Pro-Ala-Lys-Phe + (p-nitrophenylalanine)-Arg-Ser [Oda 2000]; Lys-Pro-Ala-Ser-Phe-(p-nitrophenylalanine)-Arg-Leu + H2O -> Lys-Pro-Ala-Ser-Phe + (p-nitrophenylalanine)-Arg-Leu [Oda 2000]; Lys-Pro-Arg-Glu-Phe-(p-nitrophenylalanine)-Arg-Leu + H2O -> Lys-Pro-Arg-Glu-Phe + (p-nitrophenylalanine)-Arg-Leu [Oda 2000]; Lys-Pro-Arg-Lys-Phe-(p-nitrophenylalanine)-Arg-Leu + H2O -> Lys-Pro-Arg-Lys-Phe + (p-nitrophenylalanine)-Arg-Leu [Oda 2000]; Lys-Pro-Asn-Glu-Phe-(p-nitrophenylalanine)-Arg-Leu + H2O -> Lys-Pro-Asn-Glu-Phe + (p-nitrophenylalanine)-Arg-Leu [Oda 2000]
Substrates and products in Bacillus novosp.: Lys-Pro-Asp-Glu-Phe-(p-nitrophenylalanine)-Arg-Leu + H2O -> Lys-Pro-Asp-Glu-Phe + (p-nitrophenylalanine)-Arg-Leu [Oda 2000]; Lys-Pro-Asp-Lys-Phe-(p-nitrophenylalanine)-Arg-Leu + H2O -> Lys-Pro-Asp-Lys-Phe + (p-nitrophenylalanine)-Arg-Leu [Oda 2000]; Lys-Pro-Gln-Glu-Phe-(p-nitrophenylalanine)-Arg-Leu + H2O -> Lys-Pro-Gln-Glu-Phe + (p-nitrophenylalanine)-Arg-Leu [Oda 2000]; Lys-Pro-Glu-Glu-Phe-(p-nitrophenylalanine)-Arg-Leu + H2O -> Lys-Pro-Glu-Glu-Phe + (p-nitrophenylalanine)-Arg-Leu [Oda 2000]; Lys-Pro-Ile-Ala-Phe-(p-nitrophenylalanine)-Arg-Leu + H2O -> Lys-Pro-Ile-Ala-Phe + (p-nitrophenylalanine)-Arg-Leu [Oda 2000]; Lys-Pro-Ile-Arg-Phe-(p-nitrophenylalanine)-Arg-Leu + H2O -> Lys-Pro-Ile-Arg-Phe + (p-nitrophenylalanine)-Arg-Leu [Oda 2000]; Lys-Pro-Ile-Asn-Phe-(p-nitrophenylalanine)-Arg-Leu + H2O -> Lys-Pro-Ile-Asn-Phe + (p-nitrophenylalanine)-Arg-Leu [Oda 2000]; Lys-Pro-Ile-Asp-Phe-(p-nitrophenylalanine)-Arg-Leu + H2O -> Lys-Pro-Ile-Asp-Phe + (p-nitrophenylalanine)-Arg-Leu [Oda 2000]; Lys-Pro-Ile-Gln-Phe-(p-nitrophenylalanine)-Arg-Leu + H2O -> Lys-Pro-Ile-Gln-Phe + (p-nitrophenylalanine)-Arg-Leu [Oda 2000]; Lys-Pro-Ile-Glu-Phe-(p-nitrophenylalanine)-Ala-Leu + H2O -> Lys-Pro-Ile-Glu-Phe + (p-nitrophenylalanine)-Ala-Leu [Oda 2000]; Lys-Pro-Ile-Glu-Phe-(p-nitrophenylalanine)-Arg-Ala + H2O -> Lys-Pro-Ile-Glu-Phe + (p-nitrophenylalanine)-Arg-Ala [Oda 2000]; Lys-Pro-Ile-Glu-Phe-(p-nitrophenylalanine)-Arg-Arg + H2O -> Lys-Pro-Ile-Glu-Phe + (p-nitrophenylalanine)-Arg-Arg [Oda 2000]; Lys-Pro-Ile-Glu-Phe-(p-nitrophenylalanine)-Arg-Asp + H2O -> Lys-Pro-Ile-Glu-Phe + (p-nitrophenylalanine)-Arg-Asp [Oda 2000]; Lys-Pro-Ile-Glu-Phe-(p-nitrophenylalanine)-Arg-Ile + H2O -> Lys-Pro-Ile-Glu-Phe + (p-nitrophenylalanine)-Arg-Ile [Oda 2000]; Lys-Pro-Ile-Glu-Phe-(p-nitrophenylalanine)-Arg-Leu + H2O -> Lys-Pro-Ile-Glu-Phe + (p-nitrophenylalanine)-Arg-Leu [Oda 2000]; Lys-Pro-Ile-Glu-Phe-(p-nitrophenylalanine)-Arg-Nle + H2O -> Lys-Pro-Ile-Glu-Phe + (p-nitrophenylalanine)-Arg-Nle [Oda 2000]; Lys-Pro-Ile-Glu-Phe-(p-nitrophenylalanine)-Arg-Phe + H2O -> Lys-Pro-Ile-Glu-Phe + (p-nitrophenylalanine)-Arg-Phe [Oda 2000]; Lys-Pro-Ile-Glu-Phe-(p-nitrophenylalanine)-Arg-Ser + H2O -> Lys-Pro-Ile-Glu-Phe + (p-nitrophenylalanine)-Arg-Ser [Oda 2000]; Lys-Pro-Ile-Glu-Phe-(p-nitrophenylalanine)-Arg-Tyr + H2O -> Lys-Pro-Ile-Glu-Phe + (p-nitrophenylalanine)-Arg-Tyr [Oda 2000]; Lys-Pro-Ile-Glu-Phe-(p-nitrophenylalanine)-Arg-Val + H2O -> Lys-Pro-Ile-Glu-Phe + (p-nitrophenylalanine)-Arg-Val [Oda 2000]
Substrates and products in Bacillus novosp.: Lys-Pro-Ile-Glu-Phe-(p-nitrophenylalanine)-Asn-Leu + H2O -> Lys-Pro-Ile-Glu-Phe + (p-nitrophenylalanine)-Asn-Leu [Oda 2000]; Lys-Pro-Ile-Glu-Phe-(p-nitrophenylalanine)-Asp-Leu + H2O -> Lys-Pro-Ile-Glu-Phe + (p-nitrophenylalanine)-Asp-Leu [Oda 2000]; Lys-Pro-Ile-Glu-Phe-(p-nitrophenylalanine)-Glu-Leu + H2O -> Lys-Pro-Ile-Glu-Phe + (p-nitrophenylalanine)-Glu-Leu [Oda 2000]; Lys-Pro-Ile-Glu-Phe-(p-nitrophenylalanine)-Ile-Leu + H2O -> Lys-Pro-Ile-Glu-Phe + (p-nitrophenylalanine)-Ile-Leu [Oda 2000]; Lys-Pro-Ile-Glu-Phe-(p-nitrophenylalanine)-Leu-Leu + H2O -> Lys-Pro-Ile-Glu-Phe + (p-nitrophenylalanine)-Leu-Leu [Oda 2000]; Lys-Pro-Ile-Glu-Phe-(p-nitrophenylalanine)-Lys-Leu + H2O -> Lys-Pro-Ile-Glu-Phe + (p-nitrophenylalanine)-Lys-Leu [Oda 2000]; Lys-Pro-Ile-Glu-Phe-(p-nitrophenylalanine)-Ser-Leu + H2O -> Lys-Pro-Ile-Glu-Phe + (p-nitrophenylalanine)-Ser-Leu [Oda 2000]; Lys-Pro-Ile-Glu-Phe-(p-nitrophenylalanine)-Val-Leu + H2O -> Lys-Pro-Ile-Glu-Phe + (p-nitrophenylalanine)-Val-Leu [Oda 2000]; Lys-Pro-Ile-His-Phe-(p-nitrophenylalanine)-Arg-Leu + H2O -> Lys-Pro-Ile-His-Phe + (p-nitrophenylalanine)-Arg-Leu [Oda 2000]; Lys-Pro-Ile-Ile-Phe-(p-nitrophenylalanine)-Arg-Leu + H2O -> Lys-Pro-Ile-Ile-Phe + (p-nitrophenylalanine)-Arg-Leu [Oda 2000]; Lys-Pro-Ile-Leu-Phe-(p-nitrophenylalanine)-Arg-Leu + H2O -> Lys-Pro-Ile-Leu-Phe + (p-nitrophenylalanine)-Arg-Leu [Oda 2000]; Lys-Pro-Ile-Lys-Phe-(p-nitrophenylalanine)-Arg-Leu + H2O -> Lys-Pro-Ile-Lys-Phe + (p-nitrophenylalanine)-Arg-Leu [Oda 2000]; Lys-Pro-Ile-Nle-Phe-(p-nitrophenylalanine)-Arg-Leu + H2O -> Lys-Pro-Ile-Nle-Phe + (p-nitrophenylalanine)-Arg-Leu [Oda 2000]; Lys-Pro-Ile-Pro-Phe-(p-nitrophenylalanine)-Arg-Leu + H2O -> Lys-Pro-Ile-Pro-Phe + (p-nitrophenylalanine)-Arg-Leu [Oda 2000]; Lys-Pro-Ile-Ser-Phe-(p-nitrophenylalanine)-Arg-Leu + H2O -> Lys-Pro-Ile-Ser-Phe + (p-nitrophenylalanine)-Arg-Leu [Oda 2000]; Lys-Pro-Ile-Thr-Phe-(p-nitrophenylalanine)-Arg-Leu + H2O -> Lys-Pro-Ile-Thr-Phe + (p-nitrophenylalanine)-Arg-Leu [Oda 2000]; Lys-Pro-Ile-Val-Phe-(p-nitrophenylalanine)-Arg-Leu + H2O -> Lys-Pro-Ile-Val-Phe + (p-nitrophenylalanine)-Arg-Leu [Oda 2000]; Lys-Pro-Leu-Glu-Phe-(p-nitrophenylalanine)-Arg-Leu + H2O -> Lys-Pro-Leu-Glu-Phe + (p-nitrophenylalanine)-Arg-Leu [Oda 2000]; Lys-Pro-Lys-Glu-Phe-(p-nitrophenylalanine)-Arg-Leu + H2O -> Lys-Pro-Lys-Glu-Phe + (p-nitrophenylalanine)-Arg-Leu [Oda 2000]; Lys-Pro-Phe-Glu-Phe-(p-nitrophenylalanine)-Arg-Leu + H2O -> Lys-Pro-Phe-Glu-Phe + (p-nitrophenylalanine)-Arg-Leu [Oda 2000]
Substrates and products in Bacillus novosp.: Lys-Pro-Ser-Glu-Phe-(p-nitrophenylalanine)-Arg-Leu + H2O -> Lys-Pro-Ser-Glu-Phe + (p-nitrophenylalanine)-Arg-Leu [Oda 2000]; Lys-Pro-Ser-Lys-Phe-(p-nitrophenylalanine)-Arg-Leu + H2O -> Lys-Pro-Ser-Lys-Phe + (p-nitrophenylalanine)-Arg-Leu [Oda 2000]; Lys-Pro-Thr-Glu-Phe-(p-nitrophenylalanine)-Arg-Leu + H2O -> Lys-Pro-Thr-Glu-Phe + (p-nitrophenylalanine)-Arg-Leu [Oda 2000]; Lys-Pro-Val-Glu-Phe-(p-nitrophenylalanine)-Arg-Leu + H2O -> Lys-Pro-Val-Glu-Phe + (p-nitrophenylalanine)-Arg-Leu [Oda 2000]; Lys-Ser-Ala-Lys-Phe-(p-nitrophenylalanine)-Arg-Leu + H2O -> Lys-Ser-Ala-Lys-Phe + (p-nitrophenylalanine)-Arg-Leu [Oda 2000]; the enzyme preferentially hydrolyzes peptides having an Ala or Pro residue at P2 position and prefers such charged amino acid residues as Glu or Arg at the P2' position. No cleavage: Asp-Pro-Ala-Lys-Phe-(p-nitrophenylalanine)-Arg-Leu [Oda 2000]; Ser-Pro-Ala-Lys-Phe-(p-nitrophenylalanine)-Arg-Leu + H2O -> Ser-Pro-Ala-Lys-Phe + (p-nitrophenylalanine)-Arg-Leu [Oda 2000]; casein + H2O -> ? [Murao 1993]; Oxidized insulin B-chain + H2O -> ? (specifically hydrolyzes Leu15-Tyr16 peptide bond in oxidized insulin B-chain, additional cleavage at Phe25-Tyr26 at a considerably lower rate) [Murao 1993]; Lys-Pro-Ile-Ala-Phe-(4-nitro)Phe-Arg-Leu + H2O -> Lys-Pro-Ile-Ala-Phe + Nph-Arg-Leu [Comellas-Bigler 2004]
Inhibitors (-) in Bacillus novosp.: insensitive to pepstatin, diazoacetyl-DL-norleucine methylester, and 1,2-epoxy-3-(p-nitro-phenoxy)propane [Oda 2000]; acetyl-Ile-Pro-Phe-CHO [Oyama 2002]; insensitive to pepstatin, diazoacetyl-DL-norleucine methyl ester, and 1,2-epoxy-3-(p-nitrophenoxy)propane [Murao 1993]
KM in Bacillus novosp.: 0.0122 mM for Lys-Pro-Ala-Lys-Phe-(p-nitrophenylalanine)-Arg-Arg [Oda 2000]; 0.0128 mM for Lys-Arg-Ala-Lys-Phe-(p-nitrophenylalanine)-Arg-Leu [Oda 2000]; 0.0128 mM for Lys-Pro-Ile-Ile-Phe-(p-nitrophenylalanine)-Arg-Leu [Oda 2000]; 0.0154 mM for Lys-Pro-Ala-Arg-Phe-(p-nitrophenylalanine)-Arg-Leu [Oda 2000]; 0.0211 mM for Ser-Pro-Ala-Lys-Phe-(p-nitrophenylalanine)-Arg-Leu [Oda 2000]; 0.0246 mM for Lys-Pro-Lys-Glu-Phe-(p-nitrophenylalanine)-Arg-Leu [Oda 2000]; 0.0248 mM for Lys-Pro-Ile-Glu-Phe-(p-nitrophenylalanine)-Arg-Tyr [Oda 2000]; 0.0269 mM for Leu-Pro-Ala-Lys-Phe-(p-nitrophenylalanine)-Arg-Leu [Oda 2000]; 0.0285 mM for Lys-Pro-Ile-Glu-Phe-(p-nitrophenylalanine)-Ile-Leu [Oda 2000]; 0.0349 mM for Lys-Asp-Ala-Lys-Phe-(p-nitrophenylalanine)-Arg-Leu [Oda 2000]; 0.0351 mM for Lys-Pro-Asp-Lys-Phe-(p-nitrophenylalanine)-Arg-Leu [Oda 2000]; 0.0371 mM for Lys-Pro-Ile-Glu-Phe-(p-nitrophenylalanine)-Ala-Leu [Oda 2000]; 0.0376 mM for Lys-Pro-Gln-Glu-Phe-(p-nitrophenylalanine)-Arg-Leu [Oda 2000]; 0.0377 mM for Lys-Pro-Asn-Glu-Phe-(p-nitrophenylalanine)-Arg-Leu [Oda 2000]; 0.0377 mM for Lys-Pro-Ile-Gln-Phe-(p-nitrophenylalanine)-Arg-Leu [Oda 2000]; 0.0382 mM for Ala-Pro-Ala-Lys-Phe-(p-nitrophenylalanine)-Arg-Leu [Oda 2000]; 0.0389 mM for Lys-Pro-Phe-Glu-Phe-(p-nitrophenylalanine)-Arg-Leu [Oda 2000]; 0.0404 mM for Lys-Pro-Glu-Glu-Phe-(p-nitrophenylalanine)-Arg-Leu [Oda 2000]; 0.0405 mM for Lys-Pro-Ile-Asp-Phe-(p-nitrophenylalanine)-Arg-Leu [Oda 2000]; 0.0406 mM for Lys-Pro-Ala-Glu-Phe-(p-nitrophenylalanine)-Arg-Leu [Oda 2000]; 0.0409 mM for Lys-Pro-Ile-Pro-Phe-(p-nitrophenylalanine)-Arg-Leu [Oda 2000]; 0.041 mM for Lys-Pro-Ile-Leu-Phe-(p-nitrophenylalanine)-Arg-Leu [Oda 2000]; 0.0426 mM for Lys-Pro-Ile-Ala-Phe-(p-nitrophenylalanine)-Arg-Leu [Oda 2000]; 0.0428 mM for Lys-Leu-Ala-Lys-Phe-(p-nitrophenylalanine)-Arg-Leu [Oda 2000]; 0.0438 mM for Lys-Pro-Ile-Glu-Phe-(p-nitrophenylalanine)-Glu-Leu [Oda 2000]; 0.0447 mM for Lys-Pro-Ile-Thr-Phe-(p-nitrophenylalanine)-Arg-Leu [Oda 2000]; 0.0468 mM for Lys-Pro-Ile-Nle-Phe-(p-nitrophenylalanine)-Arg-Leu [Oda 2000]; 0.0469 mM for Lys-Pro-Thr-Glu-Phe-(p-nitrophenylalanine)-Arg-Leu [Oda 2000]; 0.0473 mM for Lys-Pro-Ile-Glu-Phe-(p-nitrophenylalanine)-Ser-Leu [Oda 2000]; 0.0517 mM for Lys-Ala-Ala-Lys-Phe-(p-nitrophenylalanine)-Arg-Leu [Oda 2000]; 0.0527 mM for Lys-Pro-Ala-Lys-Phe-(p-nitrophenylalanine)-Arg-Ser [Oda 2000]; 0.056 mM for Lys-Pro-Ala-Lys-Phe-(p-nitrophenylalanine)-Arg-Leu [Oda 2000]; 0.0567 mM for Lys-Pro-Ala-Lys-Phe-(p-nitrophenylalanine)-Arg-Ala [Oda 2000]
KM in Bacillus novosp.: 0.0575 mM for Lys-Pro-Leu-Glu-Phe-(p-nitrophenylalanine)-Arg-Leu [Oda 2000]; 0.0577 mM for Lys-Pro-Ser-Lys-Phe-(p-nitrophenylalanine)-Arg-Leu [Oda 2000]; 0.0589 mM for Lys-Pro-Ile-Glu-Phe-(p-nitrophenylalanine)-Arg-Val [Oda 2000]; 0.0603 mM for Lys-Pro-Ile-Glu-Phe-(p-nitrophenylalanine)-Arg-Leu [Oda 2000]; 0.0634 mM for Lys-Pro-Ile-Glu-Phe-(p-nitrophenylalanine)-Arg-Phe [Oda 2000]; 0.0636 mM for Lys-Pro-Ala-Ala-Phe-(p-nitrophenylalanine)-Arg-Leu [Oda 2000]; 0.0642 mM for Lys-Pro-Ile-Ser-Phe-(p-nitrophenylalanine)-Arg-Leu [Oda 2000]; 0.0645 mM for Lys-Pro-Ala-Ser-Phe-(p-nitrophenylalanine)-Arg-Leu [Oda 2000]; 0.0654 mM for Lys-Pro-Asp-Glu-Phe-(p-nitrophenylalanine)-Arg-Leu [Oda 2000]; 0.0671 mM for Lys-Pro-Ile-Lys-Phe-(p-nitrophenylalanine)-Arg-Leu [Oda 2000]; 0.0674 mM for Lys-Pro-Ala-Lys-Phe-(p-nitrophenylalanine)-Arg-Asp [Oda 2000]; 0.0697 mM for Lys-Pro-Ile-Glu-Phe-(p-nitrophenylalanine)-Arg-Ile [Oda 2000]; 0.073 mM for Lys-Pro-Ile-Asn-Phe-(p-nitrophenylalanine)-Arg-Leu [Oda 2000]; 0.0767 mM for Lys-Pro-Ile-Arg-Phe-(p-nitrophenylalanine)-Arg-Leu [Oda 2000]; 0.0825 mM for Lys-Pro-Ile-Val-Phe-(p-nitrophenylalanine)-Arg-Leu [Oda 2000]; 0.0831 mM for Lys-Pro-Ile-His-Phe-(p-nitrophenylalanine)-Arg-Leu [Oda 2000]; 0.0883 mM for Lys-Pro-Ile-Glu-Phe-(p-nitrophenylalanine)-Val-Leu [Oda 2000]; 0.0995 mM for Lys-Pro-Ile-Glu-Phe-(p-nitrophenylalanine)-Arg-Ala [Oda 2000]; 0.1 mM for Lys-Pro-Ser-Glu-Phe-(p-nitrophenylalanine)-Arg-Leu [Oda 2000]; 0.103 mM for Arg-Pro-Ala-Lys-Phe-(p-nitrophenylalanine)-Arg-Leu [Oda 2000]; 0.105 mM for Lys-Pro-Val-Glu-Phe-(p-nitrophenylalanine)-Arg-Leu [Oda 2000]; 0.109 mM for Lys-Pro-Ile-Glu-Phe-(p-nitrophenylalanine)-Leu-Leu [Oda 2000]; 0.109 mM for Lys-Pro-Ile-Glu-Phe-(p-nitrophenylalanine)-Arg-Asp [Oda 2000]; 0.119 mM for Lys-Pro-Ile-Glu-Phe-(p-nitrophenylalanine)-Arg-Nle [Oda 2000]; 0.119 mM for Lys-Pro-Arg-Glu-Phe-(p-nitrophenylalanine)-Arg-Leu [Oda 2000]; 0.128 mM for Lys-Pro-Ile-Glu-Phe-(p-nitrophenylalanine)-Lys-Leu [Oda 2000]; 0.129 mM for Lys-Pro-Ile-Glu-Phe-(p-nitrophenylalanine)-Arg-Ser [Oda 2000]; 0.133 mM for Lys-Pro-Ala-Asp-Phe-(p-nitrophenylalanine)-Arg-Leu [Oda 2000]; 0.142 mM for Lys-Pro-Arg-Lys-Phe-(p-nitrophenylalanine)-Arg-Leu [Oda 2000]; 0.154 mM for Lys-Pro-Ile-Glu-Phe-(p-nitrophenylalanine)-Arg-Arg [Oda 2000]; 0.162 mM for Lys-Ser-Ala-Lys-Phe-(p-nitrophenylalanine)-Arg-Leu [Oda 2000]; 0.225 mM for Lys-Pro-Ile-Glu-Phe-(p-nitrophenylalanine)-Asp-Leu [Oda 2000]; 0.43 mM for Lys-Pro-Ile-Glu-Phe-(p-nitrophenylalanine)-Asn-Leu [Oda 2000]
KM in Bacillus novosp.: 0.09 mM for oxidized insulin B-chain (pH 3.0, 30°C) [Murao 1993]; 0.029 mM for Lys-Pro-Ile-Ala-Phe-(4-nitro)Phe-Arg-Leu (pH 3.5, 60°C, wild-type enzyme) [Comellas-Bigler 2004]; 0.084 mM for Lys-Pro-Ile-Ala-Phe-(4-nitro)Phe-Arg-Leu (pH 3.5, 60°C, mutant enzyme S278A) [Comellas-Bigler 2004]; 0.089 mM for Lys-Pro-Ile-Ala-Phe-(4-nitro)Phe-Arg-Leu (pH 3.5, 60°C, mutant enzyme W129A) [Comellas-Bigler 2004]; 0.102 mM for Lys-Pro-Ile-Ala-Phe-(4-nitro)Phe-Arg-Leu (pH 3.5, 60°C, mutant enzyme E32A) [Comellas-Bigler 2004]; thermodynamic analysis [Fujimoto 2006]
kcat in Bacillus novosp.: 0.04-1.97 s-1 for Lys-Pro-Ile-Asn-Phe-(p-nitrophenylalanine)-Arg-Leu [Oda 2000]; 0.04-1.97 s-1 for Lys-Pro-Ile-Glu-Phe-(p-nitrophenylalanine)-Asp-Leu [Oda 2000]; 0.052-2.1 s-1 for Lys-Pro-Ser-Glu-Phe-(p-nitrophenylalanine)-Arg-Leu [Oda 2000]; 0.19 s-1 for Lys-Pro-Ala-Lys-Phe-(p-nitrophenylalanine)-Arg-Asp [Oda 2000]; 0.22 s-1 for Lys-Pro-Ala-Lys-Phe-(p-nitrophenylalanine)-Arg-Ala [Oda 2000]; 0.26 s-1 for Leu-Pro-Ala-Lys-Phe-(p-nitrophenylalanine)-Arg-Leu [Oda 2000]; 0.27 s-1 for Ser-Pro-Ala-Lys-Phe-(p-nitrophenylalanine)-Arg-Leu [Oda 2000]; 0.3 s-1 for Lys-Pro-Ile-Ile-Phe-(p-nitrophenylalanine)-Arg-Leu [Oda 2000]; 0.41 s-1 for Lys-Pro-Ala-Lys-Phe-(p-nitrophenylalanine)-Arg-Leu [Oda 2000]; 0.45 s-1 for Lys-Pro-Ala-Lys-Phe-(p-nitrophenylalanine)-Arg-Ser [Oda 2000]; 0.54 s-1 for Ala-Pro-Ala-Lys-Phe-(p-nitrophenylalanine)-Arg-Leu [Oda 2000]; 0.59 s-1 for Lys-Pro-Ser-Lys-Phe-(p-nitrophenylalanine)-Arg-Leu [Oda 2000]; 0.64 s-1 for Lys-Pro-Asp-Lys-Phe-(p-nitrophenylalanine)-Arg-Leu [Oda 2000]; 0.73 s-1 for Lys-Pro-Ile-Val-Phe-(p-nitrophenylalanine)-Arg-Leu [Oda 2000]; 0.84 s-1 for Lys-Pro-Ile-Leu-Phe-(p-nitrophenylalanine)-Arg-Leu [Oda 2000]; 0.98 s-1 for Lys-Pro-Ala-Arg-Phe-(p-nitrophenylalanine)-Arg-Leu [Oda 2000]; 1.04 s-1 for Lys-Pro-Ala-Lys-Phe-(p-nitrophenylalanine)-Arg-Arg [Oda 2000]; 1.13 s-1 for Lys-Pro-Arg-Lys-Phe-(p-nitrophenylalanine)-Arg-Leu [Oda 2000]; 1.46 s-1 for Lys-Asp-Ala-Lys-Phe-(p-nitrophenylalanine)-Arg-Leu [Oda 2000]; 1.82 s-1 for Lys-Pro-Ile-Glu-Phe-(p-nitrophenylalanine)-Ile-Leu [Oda 2000]; 2.35 s-1 for Lys-Ser-Ala-Lys-Phe-(p-nitrophenylalanine)-Arg-Leu [Oda 2000]; 2.6 s-1 for Lys-Pro-Ile-Glu-Phe-(p-nitrophenylalanine)-Ser-Leu [Oda 2000]; 2.94 s-1 for Lys-Pro-Ile-Glu-Phe-(p-nitrophenylalanine)-Ile-Leu [Oda 2000]; 3-6 s-1 for Lys-Pro-Asp-Glu-Phe-(p-nitrophenylalanine)-Arg-Leu [Oda 2000]; 3-6 s-1 for Lys-Pro-Ile-Thr-Phe-(p-nitrophenylalanine)-Arg-Leu [Oda 2000]; 3-6 s-1 for Lys-Pro-Ile-Glu-Phe-(p-nitrophenylalanine)-Asn-Leu [Oda 2000]; 3 s-1 for Lys-Pro-Ile-His-Phe-(p-nitrophenylalanine)-Arg-Leu [Oda 2000]; 3.12 s-1 for Lys-Pro-Asp-Glu-Phe-(p-nitrophenylalanine)-Arg-Leu [Oda 2000]; 3.13 s-1 for Lys-Pro-Phe-Glu-Phe-(p-nitrophenylalanine)-Arg-Leu [Oda 2000]; 3.13 s-1 for Lys-Pro-Leu-Glu-Phe-(p-nitrophenylalanine)-Arg-Leu [Oda 2000]; 3.3 s-1 for Lys-Pro-Asn-Glu-Phe-(p-nitrophenylalanine)-Arg-Leu [Oda 2000]; 3.3 s-1 for Lys-Pro-Ile-Gln-Phe-(p-nitrophenylalanine)-Arg-Leu [Oda 2000]; 3.3 s-1 for Lys-Pro-Ile-Glu-Phe-(p-nitrophenylalanine)-Val-Leu [Oda 2000]
kcat in Bacillus novosp.: 3.48 s-1 for Lys-Pro-Ile-Thr-Phe-(p-nitrophenylalanine)-Arg-Leu [Oda 2000]; 3.48 s-1 for Lys-Pro-Ile-Glu-Phe-(p-nitrophenylalanine)-Asn-Leu [Oda 2000]; 3.5 s-1 for Lys-Pro-Ala-Ser-Phe-(p-nitrophenylalanine)-Arg-Leu [Oda 2000]; 3.7 s-1 for Lys-Pro-Ile-Glu-Phe-(p-nitrophenylalanine)-Arg-Phe [Oda 2000]; 3.76 s-1 for Lys-Pro-Phe-Glu-Phe-(p-nitrophenylalanine)-Arg-Leu [Oda 2000]; 4.44 s-1 for Lys-Pro-Leu-Glu-Phe-(p-nitrophenylalanine)-Arg-Leu [Oda 2000]; 4.62 s-1 for Lys-Pro-Asn-Glu-Phe-(p-nitrophenylalanine)-Arg-Leu [Oda 2000]; 4.79 s-1 for Lys-Pro-Ile-Gln-Phe-(p-nitrophenylalanine)-Arg-Leu [Oda 2000]; 5.04 s-1 for Lys-Pro-Ile-Glu-Phe-(p-nitrophenylalanine)-Val-Leu [Oda 2000]; 6.08 s-1 for Ala-Pro-Ala-Lys-Phe-(p-nitrophenylalanine)-Arg-Leu [Oda 2000]; 6.08 s-1 for Lys-Asp-Ala-Lys-Phe-(p-nitrophenylalanine)-Arg-Leu [Oda 2000]; 6.08 s-1 for Lys-Pro-Asp-Lys-Phe-(p-nitrophenylalanine)-Arg-Leu [Oda 2000]; 6.08 s-1 for Lys-Pro-Ser-Lys-Phe-(p-nitrophenylalanine)-Arg-Leu [Oda 2000]; 6.08 s-1 for Lys-Pro-Arg-Lys-Phe-(p-nitrophenylalanine)-Arg-Leu [Oda 2000]; 6.08 s-1 for Lys-Pro-Ala-Arg-Phe-(p-nitrophenylalanine)-Arg-Leu [Oda 2000]; 6.08 s-1 for Lys-Pro-Ala-Lys-Phe-(p-nitrophenylalanine)-Arg-Arg [Oda 2000]; 6.08 s-1 for Lys-Pro-Ile-Leu-Phe-(p-nitrophenylalanine)-Arg-Leu [Oda 2000]; 6.08 s-1 for Lys-Pro-Ile-Val-Phe-(p-nitrophenylalanine)-Arg-Leu [Oda 2000]; 6.08 s-1 for Lys-Arg-Ala-Lys-Phe-(p-nitrophenylalanine)-Arg-Leu [Oda 2000]; 6.5 s-1 for Lys-Ala-Ala-Lys-Phe-(p-nitrophenylalanine)-Arg-Leu [Oda 2000]; 7.7 s-1 for Lys-Pro-Ile-Glu-Phe-(p-nitrophenylalanine)-Ala-Leu [Oda 2000]; 8.78 s-1 for Lys-Pro-Ile-Glu-Phe-(p-nitrophenylalanine)-Asp-Leu [Oda 2000]; 9.14 s-1 for Lys-Pro-Ile-Asn-Phe-(p-nitrophenylalanine)-Arg-Leu [Oda 2000]; 10.9 s-1 for Lys-Pro-Ile-Glu-Phe-(p-nitrophenylalanine)-Lys-Leu [Oda 2000]; 12.5 s-1 for Lys-Pro-Ile-Glu-Phe-(p-nitrophenylalanine)-Arg-Ile [Oda 2000]; 13.1 s-1 for Lys-Pro-Glu-Glu-Phe-(p-nitrophenylalanine)-Arg-Leu [Oda 2000]; 13.1 s-1 for Lys-Pro-Ile-Glu-Phe-(p-nitrophenylalanine)-Arg-Val [Oda 2000]; 15.9 s-1 for Lys-Pro-Ile-Glu-Phe-(p-nitrophenylalanine)-Arg-Tyr [Oda 2000]; 16.1 s-1 for Lys-Pro-Gln-Glu-Phe-(p-nitrophenylalanine)-Arg-Leu [Oda 2000]; 16.7 s-1 for Lys-Pro-Thr-Glu-Phe-(p-nitrophenylalanine)-Arg-Leu [Oda 2000]; 18.6 s-1 for Lys-Pro-Val-Glu-Phe-(p-nitrophenylalanine)-Arg-Leu [Oda 2000]; 19.9 s-1 for Lys-Pro-Ala-Ser-Phe-(p-nitrophenylalanine)-Arg-Leu [Oda 2000]; 20.3 s-1 for Lys-Leu-Ala-Lys-Phe-(p-nitrophenylalanine)-Arg-Leu [Oda 2000]
kcat in Bacillus novosp.: 21.7 s-1 for Lys-Pro-Ile-Glu-Phe-(p-nitrophenylalanine)-Arg-Asp [Oda 2000]; 22.7 s-1 for Lys-Pro-Ile-Glu-Phe-(p-nitrophenylalanine)-Glu-Leu [Oda 2000]; 23.9 s-1 for Lys-Pro-Ile-Glu-Phe-(p-nitrophenylalanine)-Leu-Leu [Oda 2000]; 25.4 s-1 for Lys-Pro-Ile-Glu-Phe-(p-nitrophenylalanine)-Arg-Leu [Oda 2000]; 28.6 s-1 for Lys-Pro-Ile-Asp-Phe-(p-nitrophenylalanine)-Arg-Leu [Oda 2000]; 31.9 s-1 for Lys-Pro-Ile-Glu-Phe-(p-nitrophenylalanine)-Arg-Phe [Oda 2000]; 32.3 s-1 for Lys-Pro-Arg-Glu-Phe-(p-nitrophenylalanine)-Arg-Leu [Oda 2000]; 34.2 s-1 for Lys-Pro-Ile-Glu-Phe-(p-nitrophenylalanine)-Arg-Nle [Oda 2000]; 48.5 s-1 for Lys-Pro-Ile-Ala-Phe-(p-nitrophenylalanine)-Arg-Leu [Oda 2000]; 52.7 s-1 for Lys-Pro-Ile-Ser-Phe-(p-nitrophenylalanine)-Arg-Leu [Oda 2000]; 81 s-1 for Lys-Pro-Ile-Asp-Phe-(p-nitrophenylalanine)-Arg-Leu [Oda 2000]; 98.3 s-1 for Lys-Pro-Ala-Ala-Phe-(p-nitrophenylalanine)-Arg-Leu [Oda 2000]; 176 s-1 for Lys-Pro-Ile-Pro-Phe-(p-nitrophenylalanine)-Arg-Leu [Oda 2000]; 71 s-1 for oxidized insulin B-chain (pH 3.0, 30°C) [Murao 1993]; for Lys-Pro-Ile-Ala-Phe-(4-nitro)Phe-Arg-Leu (pH 3.5, 60°C, wild-type enzyme) [Comellas-Bigler 2004]; 0.08 s-1 for Lys-Pro-Ile-Ala-Phe-(4-nitro)Phe-Arg-Leu (pH 3.5, 60°C, mutant enzyme S278A) [Comellas-Bigler 2004]; 0.67 s-1 for Lys-Pro-Ile-Ala-Phe-(4-nitro)Phe-Arg-Leu (pH 3.5, 60°C, mutant enzyme W129A) [Comellas-Bigler 2004]; 1.24 s-1 for Lys-Pro-Ile-Ala-Phe-(4-nitro)Phe-Arg-Leu (pH 3.5, 60°C, mutant enzyme E32A) [Comellas-Bigler 2004]; 6.02 s-1 for Lys-Pro-Ile-Ala-Phe-(4-nitro)Phe-Arg-Leu (pH 3.5, 60°C, wild-type enzyme) [Comellas-Bigler 2004]; 6.08 s-1 for Lys-Pro-Ile-Ala-Phe-(4-nitro)Phe-Arg-Leu (pH 3.5, 60°C, mutant enzyme E32A) [Comellas-Bigler 2004]; 6.08 s-1 for Lys-Pro-Ile-Ala-Phe-(4-nitro)Phe-Arg-Leu (pH 3.5, 60°C, mutant enzyme W129A) [Comellas-Bigler 2004]
Localisation in Bacillus novosp.: extracellular [Comellas-Bigler 2004]
Source tissue in Bacillus novosp.: culture filtrate [Murao 1993]; high enzyme production conditions for large scale purification [Oda 2004]
Post-translational modification in Bacillus novosp.: proteolytic modification (the enzyme is synthesiszed as a larger precursor consisting of two regions: amino-terminal prepro (199 amino acids) and mature proteins (384 amino acids)) [Oyama 2002]; no glycoprotein [Murao 1993]; proteolytic modification (pro-kumamolisinS278A: the prodomain exhibits a half-beta sandwich core docking to the catalytic domain similarly as the equivalent subtilisin prodomain complexes) [Comellas-Bigler 2004]
Variants in Bacillus novosp.: mutational analysis of the Ser278 residue reveals that the mutant loses both auto-processing activity and proteolytic activity [Oyama 2002]; E32A (the ratio of turnover number to Km-value for the substrate Lys-Pro-Ile-Ala-Phe-(4-nitro)Phe-Arg-Leu is reduced to 5.7% of the native enzyme) [Comellas-Bigler 2004]; S278A (the ratio of turnover number to Km-value for the substrate Lys-Pro-Ile-Ala-Phe-(4-nitzo)Phe-Arg-Leu is reduced to 0.5% of the native enzyme) [Comellas-Bigler 2004]; W129A (the ratio of turnover number to Km-value for the substrate Lys-Pro-Ile-Ala-Phe-(4-nitro)Phe-Arg-Leu is reduced to 3.8% of the native enzyme) [Comellas-Bigler 2004]
Subunits in Bacillus novosp.: monomer (1 * 41000, SDS-PAGE) [Murao 1993]; x * 41000, native wild-type enzyme, x * 43000, active recombinant wild-type enzyme, SDS-PAGE, x * 45000, inactive, processed recombinant wild-type enzyme, SDS-PAGE, x * 64000, inactive recombinant precursor enzyme, SDS-PAGE [Oda 2004]; the enzyme consists of an N-terminal prepropeptide and the mature enzyme part [Oda 2004]
Molecular weight in Bacillus novosp.: 40000 Da (gel filtration) [Murao 1993]; 41000 Da (1 * 41000, SDS-PAGE) [Murao 1993]; 41000 Da (x * 41000, native wild-type enzyme, x * 43000, active recombinant wild-type enzyme, SDS-PAGE, x * 45000, inactive, processed recombinant wild-type enzyme, SDS-PAGE, x * 64000, inactive recombinant precursor enzyme, SDS-PAGE) [Oda 2004]; 43000 Da (x * 41000, native wild-type enzyme, x * 43000, active recombinant wild-type enzyme, SDS-PAGE, x * 45000, inactive, processed recombinant wild-type enzyme, SDS-PAGE, x * 64000, inactive recombinant precursor enzyme, SDS-PAGE) [Oda 2004]; 45000 Da (x * 41000, native wild-type enzyme, x * 43000, active recombinant wild-type enzyme, SDS-PAGE, x * 45000, inactive, processed recombinant wild-type enzyme, SDS-PAGE, x * 64000, inactive recombinant precursor enzyme, SDS-PAGE) [Oda 2004]; 64000 Da (x * 41000, native wild-type enzyme, x * 43000, active recombinant wild-type enzyme, SDS-PAGE, x * 45000, inactive, processed recombinant wild-type enzyme, SDS-PAGE, x * 64000, inactive recombinant precursor enzyme, SDS-PAGE) [Oda 2004]
pH optimum in Bacillus novosp.: 3 (hydrolysis of casein) [Murao 1993]
pH range in Bacillus novosp.: 2.5-4 (pH 2.5: about 60% of maximal activity, pH 4.0: about 50% of maximal activity, hydrolysis of casein) [Murao 1993]
Temperature optimum in Bacillus novosp.: 70 °C [Murao 1993, Fujimoto 2006]
Temperature range in Bacillus novosp.: 50-80 °C (50°C: about 25% of maximal activity, 80°C: about 60% of maximal activity) [Murao 1993]
pI in Bacillus novosp.: 3.5 (isoelectric focusing, carrier ampholine pH 3-10) [Murao 1993]
Thermal stability in Bacillus novosp.: 70 °C (10 min, stable below) [Murao 1993]; 80 °C (10 min, enzyme retains 60% of its original activity) [Murao 1993]; 90 °C (10 min, complete loss of activity) [Murao 1993]; thermostability analysis, denaturation curve, the enzyme is stable against thermal perturbation, 8 M urea reduces thermal stability of the enzyme, decreased cotton effect at 55°C, overview [Fujimoto 2006]; 79.4 °C (denaturation temperature) [Fujimoto 2006]
Stability in Bacillus novosp.: the enzyme is stable against perturbation by pressure and chemical denaturants [Fujimoto 2006]
Crystal structure in Bacillus novosp.: mutant E32A, W129A and S278A pro-kumamolisin are crystallized by sitting-drop vapor-diffusion method, 1.2/1.3 A crystal structure [Comellas-Bigler 2004]
Cloning in Bacillus novosp.: expression in Escherichia coli strain JM109 [Oda 2004]
Names used in Bacillus novosp.: kumamolisin [Murao 1993]; KSCP [Oda 2004]; kumamolisin serine-carboxyl proteinase [Oda 2004]; the enzyme belongs to peptidase family 53 [Oda 2004]

Protein in Alicyclobacillus sendaiensis: NTAP-2 [Wlodawer 2004]; gene scpA [Okubo 2006]
Reaction and mechanism in Alicyclobacillus sendaiensis: specifically hydrolyzes Leu15-Tyr16 peptide bond in oxidized insulin B chain, additional cleavage at Phe25-Tyr26 at a considerably lower rate. Good cleavage of the Phe-I-(p-nitrophenylalanine) bond in synthetic peptides. The enzyme preferentially hydrolyzes peptides having an Ala or Pro residue at P2 position and prefers such charged amino acid residues as Glu or Arg at the P2' position. No cleavage: Asp-Pro-Ala-Lys-Phe-(p-nitrophenylalanine)-Arg-Leu (mechanism, active site structure, the catalytic triad is formed by Glu78, Asp82, and Ser278, Ser278 forms direct hydrogen bonds with the side chain of Asn164) [Okubo 2006]
Substrates and products in Alicyclobacillus sendaiensis: [2-(N-methylamino)benzoyl]-MGPHFFP-Nepsilon-(2,4-dinitrophenyl)-L-Lys-D-Arg-D-Arg-amide + H2O -> [2-(N-methylamino)benzoyl]-MGPH + FFP-Nepsilon-(2,4-dinitrophenyl)-L-Lys-D-Arg-D-Arg-amide [Wlodawer 2004]; [2-(N-methylamino)benzoyl]-MGPHFFP-Nepsilon-(2,4-dinitrophenyl)-L-Lys-D-Arg-D-Arg-amide + H2O -> NTAP-2 [2-(N-methylamino)benzoyl]-MGPH + FFP-Nepsilon-(2,4-dinitrophenyl)-L-Lys-D-Arg-D-Arg-amide [Wlodawer 2004]; Benzyloxycarbonyl-L-Ala-L-Ala-L-Leu 4-nitroanilide + H2O -> ? [Okubo 2006]; IQF peptide + H2O -> ? (IQF fluorogenic peptide substrates) [Okubo 2006]
Inhibitors (-) in Alicyclobacillus sendaiensis: N-acetyl-Ile-Pro-Phe [Wlodawer 2004, Okubo 2006]
KM in Alicyclobacillus sendaiensis: kinetics, wild-type and mutant enzymes, and pH-dependency [Okubo 2006]; 0.0007 mM for IQF peptide (pH 4.0, 40°C, recombinant mutant E78H) [Okubo 2006]; 0.0008 mM for IQF peptide (pH 4.0, 40°C, recombinant mutant D164N) [Okubo 2006]; 0.001 mM for IQF peptide (pH 4.0, 40°C, recombinant wild-type enzyme) [Okubo 2006]
kcat in Alicyclobacillus sendaiensis: 0.00045 s-1 for IQF peptide (pH 4.0, 40°C, recombinant mutant E78H/D164N) [Okubo 2006]; 0.033 s-1 for IQF peptide (pH 4.0, 40°C, recombinant mutant E78H) [Okubo 2006]; 5.3 s-1 for IQF peptide (pH 4.0, 40°C, recombinant mutant D164N) [Okubo 2006]; 395 s-1 for IQF peptide (pH 4.0, 40°C, recombinant wild-type enzyme) [Okubo 2006]
Post-translational modification in Alicyclobacillus sendaiensis: proteolytic modification (the enzyme needs to be cleaved in to the mature enzyme and the N-terminal prepropeptide, autocatalytic cleavage) [Okubo 2006]
Variants in Alicyclobacillus sendaiensis: E78H 0.01% activity compared to wild-type enzyme, the canonical catalytic triad is disrupted [Wlodawer 2004]; D164N (site-directed mutagenesis, replacement of the catalytic residue of kumamolisin-As with that of subtilisin, disrupted interaction of Ser278 with residue 164, the mutant shows 1.3% of the wild-type turnover) [Okubo 2006]; E78A/D164N (site-directed mutagenesis, completely inactive mutant which stays unprocessed) [Okubo 2006]; E78H/D164N (site-directed mutagenesis, replacement of the catalytic residues of kumamolisin-As with those of subtilisin, disruption of the catalytic triad, the mutant shows 0.0001% of the wild-type turnover) [Okubo 2006]; E78Q/D164N (site-directed mutagenesis, completely inactive mutant which stays unprocessed) [Okubo 2006]
Subunits in Alicyclobacillus sendaiensis: x * 38000, active recombinant enzyme, SDS-PAGE, x * 19000, recombinant isolated propeptide, SDS-PAGE, x * 57000, inactive recombinant precursor enzyme, SDS-PAGE [Okubo 2006]; the enzyme consists of an N-terminal prepropeptide and the mature enzyme part [Okubo 2006]
Molecular weight in Alicyclobacillus sendaiensis: 19000 Da (x * 38000, active recombinant enzyme, SDS-PAGE, x * 19000, recombinant isolated propeptide, SDS-PAGE, x * 57000, inactive recombinant precursor enzyme, SDS-PAGE) [Okubo 2006]; 38000 Da (x * 38000, active recombinant enzyme, SDS-PAGE, x * 19000, recombinant isolated propeptide, SDS-PAGE, x * 57000, inactive recombinant precursor enzyme, SDS-PAGE) [Okubo 2006]; 57000 Da (x * 38000, active recombinant enzyme, SDS-PAGE, x * 19000, recombinant isolated propeptide, SDS-PAGE, x * 57000, inactive recombinant precursor enzyme, SDS-PAGE) [Okubo 2006]
pH optimum in Alicyclobacillus sendaiensis: 4 (assay at) [Okubo 2006]
Temperature optimum in Alicyclobacillus sendaiensis: 55 °C (assay at) [Okubo 2006]
Crystal structure in Alicyclobacillus sendaiensis: crystal structure of the uninhibited enzyme and its complex with the covalently bound inhibitor, N-acetyl-Ile-Pro-phenylalaninal, vapor diffusion method [Wlodawer 2004]; purified recombinant wild-type enzyme and mutants D164N and E78H/D164N, crystallization buffer contains 0.2 M ammonium sulfate and 30% PEG 8000, pH 4.6, X-ray diffraction structure determination and analysis at 2.0-2.3 A resolution [Okubo 2006]
Cloning in Alicyclobacillus sendaiensis: overexpression of wild-type and mutant enzymes as soluble proteins in Escherichia coli [Okubo 2006]
Purification in Alicyclobacillus sendaiensis: recombinant wild-type and mutant enzymes from Escherichia coli by heat treatment and anion exchange chromatography at pH 7.0, to homogeneity, separation of the propeptide from the mature enzyme by hydroxyapatite chromatography [Okubo 2006]
Names used in Alicyclobacillus sendaiensis: kumamolisin-AS [Wlodawer 2004, Okubo 2006]; SCPA [Okubo 2006]
KM (mM) in Alicyclobacillus sendaiensis: 0.0007 [2-(N-methylamino)benzoyl]-MGPHFFP-Nepsilon-(2,4-dinitrophenyl)-L-Lys-D-Arg-D-Arg-amide mutant enzyme E78H [Wlodawer 2004]
Organism in Alicyclobacillus sendaiensis: NTAP-2 [Wlodawer 2004]
kcat (1/s) in Alicyclobacillus sendaiensis: 0.033 [2-(N-methylamino)benzoyl]-MGPHFFP-Nepsilon-(2,4-dinitrophenyl)-L-Lys-D-Arg-D-Arg-amide mutant enzyme E78H [Wlodawer 2004]

References:
[Oda 2000] Oda, K.; Ogasawara, S.; Oyama, H.; Dunn, B.M. Subsite preferences of pepstatin-insensitive carboxyl proteinases from prokaryotes: kumamolysin, a thermostable pepstatin-insensitive carboxyl proteinase (2000), J. Biochem., 128, 499-507.
[Oyama 2002] Oyama, H.; Hamada, T.; Ogasawara, S.; Uchida, K.; Murao, S.; Beyer, B.B.; Dunn, B.M.; Oda, K. A CLN2-related and thermostable serine-carboxyl proteinase, kumamolysin: cloning, expression, and identification of catalytic serine residue (2002), J. Biochem., 131, 757-765.
[Murao 1993] Murao, S.; Ohkuni, K.; Nagao, M.; Hirayama, K.; Fukuhara, K.; Oda, K.; Oyama, H.; Shin, T. Purification and characterization of kumamolysin, a novel thermostable pepstatin-insensitive carboxyl proteinase from Bacillus novosp. MN-32 (1993), J. Biol. Chem., 268, 349-355.
[Wlodawer 2004] Wlodawer, A.; Li, M.; Gustchina, A.; Tsuruoka, N.; Ashida, M.; Minakata, H.; Oyama, H.; Oda, K.; Nishino, T.; Nakayama, T. Crystallographic and biochemical investigations of kumamolisin-AS a serine-carboxyl peptidase with collagenase activity (2004), J. Biol. Chem., 279, 21500-21510.
[Comellas-Bigler 2004] Comellas-Bigler, M.; Maskos, K.; Huber, R.; Oyama, H.; Oda, K.; Bode, W. 1.2 A Crystal structure of the serine carboxyl proteinase pro-kumamolisin: structure of an intact pro-subtilase (2004), Structure, 12, 1313-1323.
[Fujimoto 2006] Fujimoto, Y.; Ikeuchi, H.; Tada, T.; Oyama, H.; Oda, K.; Kunugi, S. Synergetic effects of pressure and chemical denaturant on protein unfolding: stability of a serine-type carboxyl protease, kumamolisin (2006), Biochim. Biophys. Acta, 1764, 364-371.
[Okubo 2006] Okubo, A.; Li, M.; Ashida, M.; Oyama, H.; Gustchina, A.; Oda, K.; Dunn, B.M.; Wlodawer, A.; Nakayama, T. Processing, catalytic activity and crystal structures of kumamolisin-As with an engineered active site (2006), FEBS J., 273, 2563-2576.
[Oda 2004] Oda, K. Kumamolisin (2004), Handbook of proteolytic enzymes (Barrett, A. J. , Rawlings, N. D. , Woessner, J. F. , eds. ) Academic Press, 2nd Ed., 1889-1891.